Relations of Homo sapiens RN7SL97P in Comparative Toxicogenomics Database, through Pathway Commons

RN7SL97P is affected by testosterone [PMID 33359661].